BIRC6
Organism: Homo sapiens

Complexes listed under this subunit:
BIRC6 x2 [PDB; PDB:8atu, PDB:8e2e, PDB:8atm, PDB:8atx, PDB:8e2d, PDB:3ceg]